EC 7.4.2.5: bacterial ABC-type protein transporter

Other names: peptide-transporting ATPase
Class: Translocases (EC 7.-.-.-) > Catalysing the translocation amino acids and peptides (EC 7.4.-.-) > Linked to the hydrolysis of a nucleoside triphosphate (EC 7.4.2.-)
Reaction catalysed:
- ATP + H2O + proteinSide 1 = ADP + phosphate + proteinSide 2
Comments:
- An ATP-binding cassette (ABC) type transporter, characterized by the presence of two similar ATP-binding domains/proteins and two integral membrane domains/proteins.
- This entry stands for a family of bacterial enzymes that are dedicated to the secretion of one or several closely related proteins belonging to the toxin, protease and lipase families.
- Examples from Gram-negative bacteria include alpha-hemolysin, cyclolysin, colicin V and siderophores, while examples from Gram-positive bacteria include bacteriocin, subtilin, competence factor and pediocin.
- Formerly EC 3.6.3.43.

Swiss-Prot proteins (13 in 6 organisms):
- Aggregatibacter actinomycetemcomitans (Actinobacillus actinomycetemcomitans) (Haemophilus actinomycetemcomitans): ltxB (P23702)
- Bibersteinia trehalosi (Pasteurella trehalosi): lktB (Q933E0)
- Mannheimia glucosida: lktB (Q933I3)
- Mannheimia haemolytica (Pasteurella haemolytica): lktB (Q93FH2), lktB (P0C087), lktB (Q93FH3), lktB (P16532), lktB (Q93FH6), lktB (Q93FH0), lktB (Q93FG6), lktB (P0C086)
- Pasteurella aerogenes: paxB (Q9RCG7)
- Pasteurella haemolytica-like sp. (strain 5943B): lktB (P55122)
